Pathway: N(7)-methylguanine-tRNA biosynthesis
Organism: Drosophila grimshawi (Hawaiian fruit fly) (Idiomyia grimshawi)

Class: tRNA modification

Member: tRNA (guanine-N(7)-)-methyltransferase, gene GH24451, UniProt B4JLU7, EC 2.1.1.33
  guanosine(46) in tRNA + S-adenosyl-L-methionine = N(7)-methylguanosine(46) in tRNA + S-adenosyl-L-homocysteine [RHEA:42708]
  Location: Nucleus
  Function: Catalyzes the formation of N(7)-methylguanine at position 46 (m7G46) in tRNA.
  Evidence for the pathway: by sequence model
Member: tRNA (guanine-N(7)-)-methyltransferase non-catalytic subunit wuho, gene wuho, UniProt B4JWS7
  Location: Nucleus. Cytoplasm
  Function: Required for the Mettl1-dependent formation of N(7)-methylguanine at position 46 (m7G46) in tRNA (By similarity). In the Mettl1-wuho methyltransferase complex, it is required to stabilize and induce conformational changes of the catalytic subunit (By similarity). Required for binding of nanos mRNA and repression of translation by the mei-P26-bgcn-bam-sxl complex. May cooperate with mei-P26 and nanos to derepress the BMP signaling pathway. May cooperate with mei-P26 to suppress expression of a subset of microRNAs. May cooperate with mei-P26 to regulate bam expression levels in germline cells during gametogenesis. Required to promote mitosis to meiosis transition during gametogenesis. May regulate germline cell division in part by regulating ribosome biogenesis (By similarity).
  Evidence for the pathway: by sequence model
